Organism: Pseudomonas aeruginosa

Sub-pathway: acetate from ethanol
Step 2 of 2: Acetaldehyde dehydrogenase, gene exaC, UniProt Q9ZAA1, EC 1.2.1.-
  acetaldehyde + NAD(+) + H2O => acetate + NADH + 2 H(+) [RHEA:25294] PMID:10075429
  Evidence for the pathway: curator inference (PMID:10075429)

Pathway: ethanol degradation (alcohol metabolism) in Pseudomonas aeruginosa.
